Relations of Homo sapiens COMT in KEGG, through Pathway Commons
The pairs below are inferred automatically from reactions and complexes. Any citations are for those, not for the pair itself.

COMT catalyses a step that follows the step catalysed by GNMT; HNMT; INMT; KMT5B; TPMT.
COMT catalyses a step that precedes the step catalysed by GNMT; HNMT; INMT; KMT5B; TPMT.